Model of relationship among Hfe, Tmprss6, and the Bmp/Smad signaling pathway in hepcidin regulation
Tmprss6 is a genetic modifier of the Hfe-hemochromatosis phenotype in mice. Karin E. Finberg, et al. Blood. 2011 Apr 28;117(17):4590-4599. PMC3099575, F5

Model of relationship among Hfe, Tmprss6, and the Bmp/Smad signaling pathway in hepcidin regulation. Our data are compatible with a model in which Hfe promotes Bmp/Smad signaling for hepcidin production by inhibiting the activity of Tmprss6 (A). However, we cannot exclude the possibility that Hfe promotes Bmp/Smad signaling by a mechanism that is independent of Tmprss6 but nevertheless cannot achieve a further elevation in Bmp/Smad target gene expression when Tmprss6 is absent. Hfe might, for example, promote Bmp/Smad signaling by Hjv (B) or promote Bmp/Smad signaling at a point functionally downstream of Tmprss6 (C).

Possible Homo sapiens genes, matched automatically to the figure's text: BMP6, HJV, TMPRSS6, HFE, HAMP, ID1, SMAD7
